Reaction: cis-4-(8-Hydroxypyren-7-yl)-2-oxobut-3-enoate <=> 7,8-Dihydropyrene-7-carboxylate
KEGG reaction R09203

[Equation]
cis-4-(8-Hydroxypyren-7-yl)-2-oxobut-3-enoate <=> 7,8-Dihydropyrene-7-carboxylate

[Compounds]
cis-4-(8-Hydroxypyren-7-yl)-2-oxobut-3-enoate (C18272, C20H12O4)
7,8-Dihydropyrene-7-carboxylate (C18274, C17H12O2)

[Substrate-product pairs]
cis-4-(8-Hydroxypyren-7-yl)-2-oxobut-3-enoate / 7,8-Dihydropyrene-7-carboxylate (RC03018)

[Pathways]
Polycyclic aromatic hydrocarbon degradation (map00624)
Microbial metabolism in diverse environments (map01120)

[Comment]
unclear reaction
